MINDY2 (Homo sapiens): relations recorded in Comparative Toxicogenomics Database
This database curates links between chemicals and genes. Its gene-to-gene pairs are inferred by rule, often only because both genes are linked to the same chemical, so the cited papers may not show a direct effect.

MINDY2 has its expression controlled by PPARA [PMID 19710929].
MINDY2 is affected by FR900359 [PMID 37730182]; Resveratrol [PMID 23557933]; S-(1,2-dichlorovinyl)-L-cysteine [PMID 35811015]; alpha phellandrene [PMID 25075043]; aristolochic acid A [PMID 33212167]; bisphenol A [PMID 27685785, 34947998]; caffeine [PMID 35688186]; cisplatin [PMID 27392435]; crocidolite asbestos [PMID 29523930]; doxorubicin [PMID 29803840]; lipopolysaccharide [PMID 35811015]; methylmercury chloride [PMID 28001369]; pirinixic acid [PMID 19710929]; sodium arsenite [PMID 28595984, 34032870]; urethane [PMID 28818685]; valproic acid [PMID 17292431, 25979313, 26272509].